Automatic matches of the figure's words to Homo sapiens gene names (unchecked): TLR4, TH, TIRAP, TRAF6, MDM2, SDHA, TNF

Caption: A schematic model of RipA depicting possible interaction of RipA with surface immune receptor TLR4 and emanating downstream cascades. After interaction with TLR4, RipA activates a downstream PI3K-AKT-mTORC1 signaling pathway that ultimately culminates in the repression of autophagy and apoptosis. RipA recognition by TLR4 activates canonical NFκB signaling pathways and induces the production of pro-inflammatory cytokines. RipA also inhibits the production of oxidative phosphorylation enzymes resulting in metabolic reprogramming.
Paper: Mycobacterium tuberculosis RipA Dampens TLR4-Mediated Host Protective Response Using a Multi-Pronged Approach Involving Autophagy, Apoptosis, Metabolic Repurposing, and Immune Modulation. Mohd Shariq, et al. Front Immunol. 2021;12:636644. PMC7969667, F10
Pathway figure: Schematic model of RipA depicting possible interaction of RipA with surface immune receptor TLR4 and emanating downstream cascades
